Lysine degradation in Sus scrofa (Pig)

Class: Amino-acid metabolism

Member: Glutaryl-CoA dehydrogenase, mitochondrial, gene GCDH, UniProt P81140, EC 1.3.8.6
  glutaryl-CoA + oxidized [electron-transfer flavoprotein] + 2 H(+) = (2E)-butenoyl-CoA + reduced [electron-transfer flavoprotein] + CO2 [RHEA:13389]
  Cofactors: FAD
  Location: Mitochondrion matrix
  Function: Catalyzes the oxidative decarboxylation of glutaryl-CoA to crotonyl-CoA and CO(2) in the degradative pathway of L-lysine, L-hydroxylysine, and L-tryptophan metabolism. It uses electron transfer flavoprotein as its electron acceptor.
